ORAI1 mutation
KEGG variant 84876v1, Homo sapiens
Type: Loss of function
Gene: ORAI1  calcium release-activated calcium channel protein 1

## Variations
mutations; OmimVar: 610277

## Networks
Calcium signaling (nt06528)

## Diseases
Combined immunodeficiency (H00093)

## References
Silva-Rojas R et al. STIM1/ORAI1 Loss-of-Function and Gain-of-Function Mutations Inversely Impact on SOCE and Calcium Homeostasis and Cause Multi-Systemic Mirror Diseases. Front Physiol 11:604941 (2020) doi:10.3389/fphys.2020.604941
Feske S et al. Immunodeficiency due to mutations in ORAI1 and STIM1. Clin Immunol 135:169-82 (2010) doi:10.1016/j.clim.2010.01.011
